Curated chemical-gene interactions, Comparative Toxicogenomics Database
Organism: Mus musculus

The compound results in decreased expression of mRNA:
- Fos (PMID 36819991)

Interactions in context:
- the compound inhibits the reaction [IL2 protein results in increased phosphorylation of AKT1 protein] (PMID 25655587)
- the compound inhibits the reaction [Cadmium results in increased activity of CASP3 protein] (PMID 16780805)
- the compound inhibits the reaction [IL2 protein results in increased expression of CCNB1 protein] (PMID 25655587)
- the compound inhibits the reaction [IL2 protein results in increased expression of CCND2 protein] (PMID 25655587)
- the compound inhibits the reaction [IL2 protein results in increased expression of CDC25C protein] (PMID 25655587)
- the compound inhibits the reaction [IL2 protein results in increased expression of CDK1 protein] (PMID 25655587)
- the compound inhibits the reaction [IL2 protein results in increased expression of CDK4 protein] (PMID 25655587)
- the compound inhibits the reaction [IL2 protein results in increased expression of CDK6 protein] (PMID 25655587)
- Acetylcysteine inhibits the reaction [[Curcumin co-treated with the compound] results in increased expression of HMOX1 protein] (PMID 23942037)
- [Curcumin co-treated with the compound] results in increased expression of HMOX1 mRNA (PMID 23942037)
- [Curcumin co-treated with the compound] results in increased expression of HMOX1 protein (PMID 23942037)
- [Curcumin co-treated with the compound] inhibits the reaction [IFNG protein results in increased abundance of Nitrites] (PMID 23942037)
- tin protoporphyrin IX inhibits the reaction [[Curcumin co-treated with the compound] inhibits the reaction [IFNG protein results in increased abundance of Nitrites]] (PMID 23942037)
- the compound inhibits the reaction [IL2 protein results in increased phosphorylation of MAPK1 protein] (PMID 25655587)
- the compound inhibits the reaction [IL2 protein results in increased phosphorylation of MAPK3 protein] (PMID 25655587)
- the compound inhibits the reaction [IL2 protein results in increased phosphorylation of STAT3 protein] (PMID 25655587)
- the compound inhibits the reaction [IL2 protein results in increased phosphorylation of STAT5A protein] (PMID 25655587)
- the compound inhibits the reaction [IL2 protein results in increased phosphorylation of STAT5B protein] (PMID 25655587)
- the compound inhibits the reaction [Tetradecanoylphorbol Acetate affects the localization of JUN protein] (PMID 22542552)
- [Resveratrol co-treated with the compound] results in decreased activity of MAOA protein (PMID 23943324)
- the compound inhibits the reaction [Tetradecanoylphorbol Acetate results in increased phosphorylation of MAPK1 protein] (PMID 22542552)
- the compound inhibits the reaction [Tetradecanoylphorbol Acetate results in increased phosphorylation of MAPK3 protein] (PMID 22542552)
- the compound inhibits the reaction [Tetradecanoylphorbol Acetate results in increased phosphorylation of and results in increased degradation of NFKBIA protein] (PMID 22542552)
- the compound inhibits the reaction [Tetradecanoylphorbol Acetate promotes the reaction [PTGS2 protein results in increased chemical synthesis of Dinoprostone]] (PMID 22542552)
- the compound inhibits the reaction [Tetradecanoylphorbol Acetate results in increased activity of PTGS2 protein] (PMID 22542552)
- the compound inhibits the reaction [Tetradecanoylphorbol Acetate results in increased expression of PTGS2 mRNA] (PMID 22542552)
- the compound inhibits the reaction [Tetradecanoylphorbol Acetate results in increased expression of PTGS2 protein] (PMID 22542552)
- the compound inhibits the reaction [Tetradecanoylphorbol Acetate results in increased phosphorylation of and affects the localization of RELA protein] (PMID 22542552)

Effects on cell and tissue processes:
- [the compound co-treated with Fluorouracil] results in decreased cell population proliferation, in Mesoderm, Cell Line, Tumor (PMID 17541943)
- the compound results in decreased cell population proliferation, in Mesoderm, Cell Line, Tumor (PMID 17541943)
- [Curcumin co-treated with the compound] promotes the reaction [Hemin results in increased heme catabolic process], in Microglia, Cell Line (PMID 23942037)
- [Curcumin co-treated with the compound] promotes the reaction [[Hemin results in increased heme catabolic process] which results in increased abundance of Bilirubin], in Microglia, Cell Line (PMID 23942037)
- [Curcumin co-treated with the compound] results in increased heme catabolic process, in Microglia, Cell Line (PMID 23942037)
- [[Curcumin co-treated with the compound] results in increased heme catabolic process] which results in increased abundance of Bilirubin, in Microglia, Cell Line (PMID 23942037)
- the compound inhibits the reaction [Fluorouracil results in decreased leukocyte proliferation], in Blood (PMID 17541943)
- [Curcumin co-treated with the compound] inhibits the reaction [Lipopolysaccharides results in increased positive regulation of nitric oxide biosynthetic process], in Microglia, Cell Line (PMID 23942037)

Compound: piperine (MeSH C008922)
